Left side:
- verruculide C: CHEBI:156409; formula C25H34O4, charge 0; SMILES CC(C)=CCC/C(C)=C/CC/C(C)=C/Cc1c(O)cc(O)c2c1C[C@@H](C)OC2=O
- AH2 [hydrogen donor]: CHEBI:17499; formula H2R, charge 0; SMILES [H]*[H]
- O2 [dioxygen]: CHEBI:15379; formula O2, charge 0; SMILES O=O
Right side:
- verruculide C epoxide: CHEBI:156410; formula C25H34O5, charge 0; SMILES C/C(=C\Cc1c(O)cc(O)c2c1C[C@@H](C)OC2=O)CC/C=C(\C)CC[C@@H]1OC1(C)C
- A [hydrogen acceptor]: CHEBI:13193; formula R, charge 0; SMILES *
- H2O [water]: CHEBI:15377; formula H2O, charge 0; SMILES O
Reaction SMILES (left to right): CC(C)=CCC/C(C)=C/CC/C(C)=C/CC1=C2C[C@@H](C)OC(=O)C2=C(O)C=C1O.[H]*[H].O=O>>C/C(=C\CC1=C2C[C@@H](C)OC(=O)C2=C(O)C=C1O)CC/C=C(\C)CC[C@@H]1OC1(C)C.*.[H]O[H]
Status: approved, chemically balanced.

Enzymes curated in Swiss-Prot (1 proteins, 1 organisms):
- Talaromyces verruculosus (Penicillium verruculosum): cdmI, FAD-dependent monooxygenase cdmI (A0A3G9GX61; physiological direction left-to-right; experimental; PMID:30417647)

Literature: PMID:30417647

These participants make up RHEA:65256: verruculide C + AH2 + O2 = verruculide C epoxide + A + H2O
